Increase, Glucocorticoid receptor activation leads to Decrease, Acyl-CoA dehydrogenases
Key event relationship 2266, AOP-Wiki
Upstream event: Increase, Glucocorticoid receptor activation
Downstream event: Decrease, Acyl-CoA dehydrogenases

Part of:
- Glucocorticoid Receptor activation leading to hepatic steatosis (AOP 318)